Pathway figure: Ribosomal subunit assembly pathway in S
Paper: Protein trans-Acting Factors Involved in Ribosome Biogenesis in Saccharomyces cerevisiae. Dieter Kressler, et al. Mol Cell Biol. 1999 Dec;19(12):7897-7912. PMC84875, F2
Candidate Homo sapiens genes, from OCR of the figure and alias matching: IGKV3D-15, IGKV1D-16, RPL28, IGKV3D-7, RPL36A, RPL37A, RPS15A, RPS23, RPL7A, IGKV1-5, RPL30, RSL24D1, RPS27A, NMD3P1, IGKV1D-8

Caption: Ribosomal subunit assembly pathway in S. cerevisiae. In the nucleolus, the 35S pre-rRNA associates with many early-associating 40S and 60S r-proteins to form a 90S preribosome. The 5S rRNA forms a stable RNP with Rpl5p (L5, red dot). The 5S rRNA is probably already present in 90S preribosomes; therefore, Rpl5p may belong to the group of early-assembling 60S r-proteins. From the 90S particle, 66S and 43S preribosomes containing the 27S and 20S pre-rRNAs, respectively, are formed. The 66S and the 43S preribosomes contain the late-associating r-proteins. Preribosomes are most likely actively exported through nuclear pores. It has been demonstrated that export of 60S ribosomal subunits requires the nuclear or cytoplasmic Ran cycle and distinct nucleoporins (not shown; for details, see reference ). It is believed that the 66S particle remains in the nucleus until the 7S pre-rRNA is processed to the mature 5.8S rRNA, while the 43S preribosome is rapidly exported to the cytoplasm, where the final maturation step in the synthesis of the 18S rRNA takes place. Assembly of 60S ribosomal subunits is also completed in the cytoplasm by the final incorporation of some r-proteins. At least three of them (also depicted as red dots), including the P2B and Rpl10p/Qsr1p (L10) r-proteins, can exchange on mature 60S ribosomal subunits in vivo. Preribosomes are drawn as balloons, and the nuclear envelope is depicted as pink rods. Protein trans-acting factors with likely involvement in the assembly of ribosomal subunits are colored as follows: red, putative ATP-dependent RNA helicases; black, others. Only those r-proteins for which an indication about the timing of their association with preribosomal particles is known are shown. See the text for further details.
